Methionine
Sus scrofa, Comparative Toxicogenomics Database, MeSH D008715

Effects on cell and tissue processes:
- [bisphenol A affects amino acid metabolic process] which results in decreased secretion of Methionine, in Endometrium, Cells, Cultured, Organoids, Extracellular Fluid (PMID 38848930)
- [deoxynivalenol affects amino acid metabolic process] which affects the abundance of Methionine, in Jejunum, Enterocytes, Cell Line (PMID 37257635)
